NAD(+) biosynthesis in Saccharopolyspora erythraea (strain ATCC 11635 / DSM 40517 / JCM 4748 / NBRC 13426 / NCIMB 8594 / NRRL 2338)

Class: Cofactor biosynthesis

Sub-pathway: deamido-NAD(+) from nicotinate D-ribonucleotide
Step 1 of 1: Probable nicotinate-nucleotide adenylyltransferase, gene nadD (SACE_1428), UniProt A4F9M5, EC 2.7.7.18
  nicotinate beta-D-ribonucleotide + ATP + H(+) = deamido-NAD(+) + diphosphate [RHEA:22860]
  Function: Catalyzes the reversible adenylation of nicotinate mononucleotide (NaMN) to nicotinic acid adenine dinucleotide (NaAD).
  Evidence for the pathway: by sequence model
